TBC1D12
Organism: Homo sapiens
Identifier: O60347
Protein name: TBC1 domain family member 12

Regulation collected from pathway and interaction resources:
1. AR (Androgen receptor) regulates transcription of TBC1D12 [HTRIdb; PMID 20610535]

Intercellular roles and location: intracellular